Saccharomyces cerevisiae S288C: enzymatic reactions outside pathways, EC 6.2

Source: YeastCyc

Reactions:
- a medium-chain 2,3,4-saturated fatty acid + coenzyme A + ATP => a medium-chain 2,3,4-saturated fatty acyl CoA + diphosphate + AMP (EC 6.2.1.2; RXN-19959)
   enzyme: long-chain fatty acid-CoA ligase, encoded by FAA2 (YER015W)
- a very-long-chain fatty acid + coenzyme A + ATP => a very-long-chain fatty acyl-CoA + diphosphate + AMP (EC 6.2.1; RXN-16415)
   enzyme: very-long-chain fatty acid--CoA ligase, encoded by FAT1 (YBR041W)
